Pimeloyl-CoA biosynthesis in Aquifex aeolicus (strain VF5)

Class: Metabolic intermediate metabolism

Sub-pathway: pimeloyl-CoA from pimelate
Step 1 of 1: 6-carboxyhexanoate--CoA ligase, gene bioW (aq_1659), UniProt O67575, EC 6.2.1.14
  heptanedioate + ATP + CoA = 6-carboxyhexanoyl-CoA + AMP + diphosphate [RHEA:14781]
  Cofactors: Mg(2+)
  Evidence for the pathway: by sequence model
